MNXR202570: ferredoxin--NADP(+) reductase

Reaction: 2 oxidized [4Fe-4S]-[ferredoxin] (MNXM1563418) + NADPH (MNXM738702) = 2 reduced [4Fe-4S]-[ferredoxin] (MNXM1563419) + NADP(+) (MNXM5)
Not balanced or not checked.
Compounds:
- oxidized [4Fe-4S]-[ferredoxin] (MNXM1563418; rheaG:18797)
- NADPH (MNXM738702; chebi:57783), C21H26N7O17P3, charge -4, SMILES NC(=O)C1=CN([C@@H]2O[C@H](COP(=O)([O-])OP(=O)([O-])OC[C@H]3O[C@@H](N4C=NC5=C4N=CN=C5N)[C@H](OP(=O)([O-])[O-])[C@@H]3O)[C@@H](O)[C@H]2O)C=CC1
- reduced [4Fe-4S]-[ferredoxin] (MNXM1563419; rheaG:18798)
- NADP(+) (MNXM5; chebi:58349), C21H25N7O17P3, charge -3, SMILES NC(=O)C1=CC=C[N+]([C@@H]2O[C@H](COP(=O)([O-])OP(=O)([O-])OC[C@H]3O[C@@H](N4C=NC5=C4N=CN=C5N)[C@H](OP(=O)([O-])[O-])[C@@H]3O)[C@@H](O)[C@H]2O)=C1
EC numbers: 1.18.1.2 (ferredoxin--NADP(+) reductase)

The same reaction in each source database:
- Rhea 76995: 2 reduced [4Fe-4S]-[ferredoxin] + NADP(+) + H(+) = 2 oxidized [4Fe-4S]-[ferredoxin] + NADPH
